Reduced methylation of PFKFB3 in cancer cells shunts glucose towards the pentose phosphate pathway
Reduced methylation of PFKFB3 in cancer cells shunts glucose towards the pentose phosphate pathway. Takehiro Yamamoto, et al. Nat Commun. 2014 Mar 17;5:3480. PMC3959213, F6

HEK293 cells were transfected with WT-PFKFB3, R131/134L- or R131/134K-PFKFB3 mutant. These cells were incubated with the medium containing 1 g l−1 13C6-labelled glucose for 5 min. Measurements of 13C-labelled metabolites were performed by CE-MS. (a) Differences in 13C-labelled metabolites in glycolysis and PPP between the cells transfected with WT-PFKFB3 (open bars), those transfected with R131/134K-PFKFB3 (grey bars) and those transfected with R131/134L-PFKFB3 (closed bars). Data are expressed as mean+s.d. (nmol mg−1 protein) of six separate experiments *P<0.05 versus controls. ND, not detected. (b) The two nonmethylable mutants significantly increase PPP flux and suppress glycolysis. Differences in biotransformation of glucose in the cells carrying WT-PFKFB3 or two nonmethylable mutant: R131/134K and R131/134L. ∑13C-glycolysis and ∑13C-PPP are described in and . BPG is expressed as total sum values of 2,3-BPG and 1,3-BPG. Note that the R131/134L mutant displays greater suppression of the glycolytic flux than the R131/134K mutant (†P<0.05). Data are expressed as mean+s.d. (nmol mg−1 protein) of six to seven separate experiments. *P<0.05 versus the cells carrying WT-PFKFB3. ANOVA with Fischer’s multiple comparison test was used throughout this figure.

Text mining of the figure suggests these Homo sapiens genes: G6PD, GPI, ALDOA, GAPDH, ENO1
